Oxygen
Rodentia, Comparative Toxicogenomics Database, MeSH D010100

Effects on cell and tissue processes:
- Oxygen results in increased apoptotic process, in Brain (PMID 19729061)
